Metabolic networks of the hindgut microbiome based on metagenomic data (n = 9)
Multi-omics profiling of dairy cattle oxidative stress identifies hindgut-derived Phascolarctobacterium succinatutens exhibiting antioxidant activity. Duo Gao, et al. NPJ Biofilms Microbiomes. 2025;11(NA). PMC12015594, F6

The metabolic pathways are presented based on information from the KEGG database. The SCFAs (acetate, propionate, and butyrate) measured in this study are represented in dark blue font, and the EC numbers indicate the enzyme whose genes were enriched in the hindgut in the LOS group. EC numbers and corresponding enzyme names: EC:1.1.1.157: 3-hydroxybutyryl-CoA dehydrogenase; EC:1.1.1.35: 3-hydroxyacyl-CoA dehydrogenase; EC:1.2.4.1: pyruvate dehydrogenase E1 component; EC:1.2.7.1: pyruvate ferredoxin oxidoreductase alpha subunit; EC:1.3.8.1: butyryl-CoA dehydrogenase; EC:2.3.1.12: pyruvate dehydrogenase E2 component; EC:2.3.1.19: phosphate butyryltransferase; EC:2.3.1.54: formate C-acetyltransferase; EC:2.3.1.9: acetyl-CoA C-acetyltransferase; EC:2.6.1.19: 4-aminobutyrate aminotransferase; EC:2.7.2.1: acetate kinase; EC:2.7.2.7: butyrate kinase; EC:2.8.3.1: propionate CoA-transferase; EC:2.8.3.18: succinyl-CoA:acetate CoA-transferase; EC:3.1.2.1: acetyl-CoA hydrolase; EC:4.2.1.17: enoyl-CoA hydratase; EC:5.1.99.1: methylmalonyl-CoA epimerase; EC:5.4.99.2: methylmalonyl-CoA mutase; EC:6.2.1.1: acetyl-CoA synthetase; EC:6.2.1.13: acetate-CoA ligase subunit alpha; EC:6.2.1.17: propionyl-CoA synthetase; EC:6.2.1.5: succinyl-CoA synthetase alpha subunit; EC:6.4.1.3: propionyl-CoA carboxylase alpha subunit
